Unfolded Protein Response leads to General Apoptosis
Key event relationship 1732, AOP-Wiki
Upstream event: Unfolded Protein Response
Downstream event: General Apoptosis

Part of:
- CYP2E1 activation and formation of protein adducts leading to neurodegeneration (AOP 260)

Description:
During the UPR several proteins are released from the ER. When cells have too much stress, due to ROS or other factors, and can’t restore the ER homeostasis pro-death programs are activated. This is done by the proteins IRE1, PERK and ATF-6 which are released from the ER. The main protein involved in apoptosis is CHOP, which is part of the pathway after activation of the PERK protein. But also IRE1 plays a big role in the cell death regulation.

Weight of evidence:
Several studies are performed using western blotting and inhibition assays to find out which proteins are activated in UPR and which have a role in cell death. CHOP has two different roles, which can induce cell death or has a protective function for survival. CHOP is activated by ATF4, which is first activated by a phosphorylated eIF2a. eIF2a is phosphorylated by an activated PERK. IRE1 and PERK activation leads to higher expression of caspases which induce cell death, by Nf-kB and ATF4 activation respectively. Another study showed a direct link between UPR and apoptosis. DHCR24 inhibited apoptosis by interfering with ER stress which resulted in lower levels of CHOP.

Biological plausibility:
That UPR can induce apoptosis is known, but the exact mechanism is not completely clear since many proteins play a role.

Uncertainties and inconsistencies:
Different forms of ER stress can lead to different UPR reactions.

References:
Foufelle, F. & Fromenty, B. Role of endoplasmic reticulum stress in drug-induced toxicity. Pharmacol. Res. Perspect. 4, e00211 (2016).
Hiramatsu, N., Chiang, W. C., Kurt, T. D., Sigurdson, C. J. & Lin, J. H. Multiple Mechanisms of Unfolded Protein Response-Induced Cell Death. Am. J. Pathol. 185, 1800–1808 (2015).
Sano, R. & Reed, J. C. ER stress-induced cell death mechanisms. Biochimica et Biophysica Acta - Molecular Cell Research 1833, 3460–3470 (2013).
Hiramatsu, N. et al. Translational and posttranslational regulation of XIAP by eIF2 and ATF4 promotes ER stress-induced cell death during the unfolded protein response. Mol. Biol. Cell 25, 1411–1420 (2014).
Shah, A. & Kumar, A. Methamphetamine-mediated endoplasmic reticulum (ER) stress induces type-1 programmed cell death in astrocytes via ATF6, IRE1 beta and PERK pathways. Oncotarget 7, 46100–46119 (2016).
Han, J. et al. ER-stress-induced transcriptional regulation increases protein synthesis leading to cell death. Nat. Cell Biol. 15, 481–490 (2013).
Lu, X. et al. 3 ??-hydroxysteroid-?? 24 reductase (DHCR24) protects neuronal cells from apoptotic cell death induced by Endoplasmic Reticulum (ER) stress. PLoS One 9, (2014).